A drug

[Properties]
  Component: Vonoprazan fumarate, (Amoxicillin hydrate | Amoxicillin), Metronidazole

[Efficacy]
  Antibacterial

[Metabolism]
  Enzyme: CYP3A4; CYP2B6, CYP2C19, CYP2D6

[Class]
  Metabolizing enzyme substrate
  DG02919  CYP2B6 substrate
  DG01639  CYP2C19 substrate
  DG01644  CYP2D6 substrate
  DG01633  CYP3A/CYP3A4 substrate
  DG02913  CYP3A4 substrate

This drug is Vonoprazan, amoxicillin and metronidazole.
KEGG drug D10774
Also called: Vonopion (TN)

[Classification]
  Anatomical Therapeutic Chemical (ATC) classification > A ALIMENTARY TRACT AND METABOLISM > A02 DRUGS FOR ACID RELATED DISORDERS > A02B DRUGS FOR PEPTIC ULCER AND GASTRO-OESOPHAGEAL REFLUX DISEASE (GORD) > A02BD Combinations for eradication of Helicobacter pylori > A02BD15 Vonoprazan, amoxicillin and metronidazole
  Therapeutic category of drugs in Japan > 6  Agents against pathologic organisms and parasites > 61  Antibiotics > 619  Miscellaneous > 6199  Miscellaneous
  Drug groups > Metabolizing enzyme substrate > DG02919  CYP2B6 substrate
  Drug groups > Metabolizing enzyme substrate > DG01639  CYP2C19 substrate
  Drug groups > Metabolizing enzyme substrate > DG01644  CYP2D6 substrate
  Drug groups > Metabolizing enzyme substrate > DG01633  CYP3A/CYP3A4 substrate > DG02913  CYP3A4 substrate
  Antimicrobials > Antibacterials > Cell wall biosynthesis inhibitor, beta-lactam > Combination for eradication of H. pylori
  Drug metabolizing enzymes and transporters [br08309.html] > Drug metabolizing enzymes

[Comment]
  Vonoprazan is metabolized by CYP3A4 with some contribution from CYP2B6, CYP2C19 and CYP2D6.
  Therapeutic category: 6199
  ATC code: A02BD15
  Product: D10774<JP>

[Cross-references]
  PubChem: 313046632
